Organisms with evidence: Lotus japonicus, Manihot esculenta
Source: MetaCyc

Reaction steps:
1. L-isoleucine + a reduced [NADPH-hemoprotein reductase] + oxygen => N-hydroxy-L-isoleucine + an oxidized [NADPH-hemoprotein reductase] + H2O + H+ (EC 1.14.13.117)
   enzyme: isoleucine N-monooxygenase, gene not recorded (protein valine N-monooxygenase)
   enzyme: isoleucine N-monooxygenase [Lotus japonicus], encoded by CYP79D3, CYP79D4
   enzyme: isoleucine N-monooxygenase [Manihot esculenta], encoded by CYP79D2, CYP79D1
2. N-hydroxy-L-isoleucine + a reduced [NADPH-hemoprotein reductase] + oxygen => N,N-dihydroxy-L-isoleucine + an oxidized [NADPH-hemoprotein reductase] + H2O (EC 1.14.13.117)
   enzyme: N-hydroxy-L-isoleucine N-monooxygenase [Lotus japonicus], encoded by CYP79D3, CYP79D4
   enzyme: N-hydroxy-L-isoleucine N-monooxygenase [Manihot esculenta], encoded by CYP79D2, CYP79D1
3. H+ + N,N-dihydroxy-L-isoleucine => (1E,2S)-2-methylbutanal oxime + CO2 + H2O
   enzyme: N,N-dihydroxy-L-isoleucine carboxy-lyase [Lotus japonicus], encoded by CYP79D3, CYP79D4
   enzyme: N,N-dihydroxy-L-isoleucine carboxy-lyase [Manihot esculenta], encoded by CYP79D2, CYP79D1
4. (1E,2S)-2-methylbutanal oxime => (1Z,2S)-2-methylbutanal oxime
   enzyme: (E)-2-methylbutanal oxime monooxygenase [Manihot esculenta], encoded by CYP71E7 (Q6XQ14)
5. (1Z,2S)-2-methylbutanal oxime => (2S)-methylbutanenitrile + H2O (EC 1.14.13.-)
   enzyme: (Z)-2-methylbutanal-oxime dehydratase [Manihot esculenta], encoded by CYP71E7 (Q6XQ14); inhibited by octan-1-amine (competitive)
6. (2S)-methylbutanenitrile + a reduced [NADPH-hemoprotein reductase] + oxygen => 2-hydroxy-2-methylbutanenitrile + H2O + an oxidized [NADPH-hemoprotein reductase] (EC 1.14.13.-)
   enzyme: (E)-2-methylbutanal oxime monooxygenase [Manihot esculenta], encoded by CYP71E7 (Q6XQ14)
7. UDP-α-D-glucose + 2-hydroxy-2-methylbutanenitrile => lotaustralin + UDP + H+ (EC 2.4.1.63)
   enzyme: UDP-glucose:2-hydroxy-2-methylbutyronitrile β-glucosyltransferase, gene not recorded (protein UDP-glucose:acetone cyanohydrin β-glucosyltransferase)

Genes (5): CYP79D3, CYP79D2, CYP79D4, CYP79D1, CYP71E7

The pathway described above is: lotaustralin biosynthesis

Identifier: PWY-5990
Pathway class: Cyanogenic Glucoside Biosynthesis
Part of: superpathway of linamarin and lotaustralin biosynthesis
Expected taxonomic range: Papaveraceae; Linaceae; Fabaceae; Euphorbiaceae; Asteraceae
Expected taxonomic range: Papaveraceae; Linaceae; Fabaceae; Euphorbiaceae; Asteraceae
